Pathway figure: Cross talk between immunoreceptor tyrosine-based activation motif (ITAM)-associated receptor signaling and toll-like receptor (TLR) pathways in conventional dendritic cells (cDCs), MΦ, and plasmacytoid DCs (pDCs): an ITAM-centric view
Paper: Cross Talk between Inhibitory Immunoreceptor Tyrosine-Based Activation Motif-Signaling and Toll-Like Receptor Pathways in Macrophages and Dendritic Cells. Ivan Hirsch, et al. Front Immunol. 2017;8:394. PMC5383719, Figure 5
Candidate Homo sapiens genes, from OCR of the figure and alias matching: CXCL13, TRIM63, CXCL1, CXCL9, TLR10, CXCL5, CXCL14, TLR5, CXCL10, CXCL2, CXCL12, TLR4, CXCL6, PF4, PPBP, CXCL3, CXCL8, CXCL11, NFKB1, TLR1, TLR2, TLR8, TLR9, TLR3, TLR7, TLR6

Caption: Cross talk between immunoreceptor tyrosine-based activation motif (ITAM)-associated receptor signaling and toll-like receptor (TLR) pathways in conventional dendritic cells (cDCs), MΦ, and plasmacytoid DCs (pDCs): an ITAM-centric view. ITAM-mediated activation pathways are shown by green arrows; ITAM-mediated inhibitory pathways are shown by red lines. Positive or negative control of immune responses in macrophages (MΦ) is determined by avidity of ITAM-associated receptors to their ligands. Production of interferons (IFNs)-I is facilitated by interferon-regulatory factor 3 (IRF3) in macrophages, by IRF5 in cDCs, and by IRF7 in pDCs. In cDCs, ITAM-associated receptor signaling can result in the IRF5-mediated production of IFN-β without engagement of TLRs (). Alternative pathway in cDCs () is shown by dotted arrow.
